N-terminal N-methyl-L-alanyl-L-prolyl-L-lysyl-[protein] + S-adenosyl-L-methionine = N-terminal N,N-dimethyl-L-alanyl-L-prolyl-L-lysyl-[protein] + S-adenosyl-L-homocysteine + H(+)
Rhea reaction RHEA:54704

Participants:
- N-terminal N-methyl-L-alanyl-L-prolyl-L-lysyl-[protein]: GENERIC:13786; reactive part N-terminal N-methyl-L-alanyl-L-prolyl-L-lysine residue (CHEBI:138058)
- S-adenosyl-L-methionine [S-adenosyl-L-methionine zwitterion]: CHEBI:59789; formula C15H23N6O5S, charge 1; SMILES C[S+](CC[C@H]([NH3+])C(=O)[O-])C[C@H]1O[C@@H](n2cnc3c(N)ncnc32)[C@H](O)[C@@H]1O
- N-terminal N,N-dimethyl-L-alanyl-L-prolyl-L-lysyl-[protein]: GENERIC:13970; reactive part N-terminal N,N-dimethyl-L-alanyl-L-prolyl-L-lysine residue (CHEBI:138286)
- S-adenosyl-L-homocysteine [S-adenosyl-L-homocysteine zwitterion]: CHEBI:57856; formula C14H20N6O5S, charge 0; SMILES Nc1ncnc2c1ncn2[C@@H]1O[C@H](CSCC[C@H]([NH3+])C(=O)[O-])[C@@H](O)[C@H]1O
- H(+) [hydron]: CHEBI:15378; formula H, charge 1; SMILES [H+]
Reaction SMILES (left to right): *C(=O)[C@H](CCCC[NH3+])NC(=O)[C@@H]1CCCN1C(=O)[C@H](C)[NH2+]C.C[S+](CC[C@H]([NH3+])C(=O)[O-])C[C@H]1O[C@@H](N2C=NC3=C2N=CN=C3N)[C@H](O)[C@@H]1O>>*C(=O)[C@H](CCCC[NH3+])NC(=O)[C@@H]1CCCN1C(=O)[C@H](C)[NH+](C)C.NC1=NC=NC2=C1N=CN2[C@@H]1O[C@H](CSCC[C@H]([NH3+])C(=O)[O-])[C@@H](O)[C@H]1O.[H+]
Status: approved, chemically balanced.
Cross-references: MetaCyc RXN-12890
Comment: RHEA:54704 part of RHEA:54712

Literature: PMID:20668449, PMID:26543159
